rhamnogalacturonan type I degradation II (bacteria) (MetaCyc pathway; reactions matched in BKMS-react)

1. rhamnogalacturonan type I + H2O = [rhamnogalacturonan I oligosaccharide]-alpha-L-rhamnose + 4-deoxy-4,5-unsaturated alpha-D-galactopyranosyluronate-[rhamnogalacturonan I oligosaccharide]
   enzyme: rhamnogalacturonan endolyase (EC 4.2.2.23) [Bacillus subtilis subsp. subtilis str. 168 yesW]
   note: natural substrates, generic, polymer
   ids: MetaCyc RXN-12173
2. 4-deoxy-4,5-unsaturated alpha-D-galactopyranosyluronate-[rhamnogalacturonan I oligosaccharide] = 2-O-(4-deoxy-beta-L-threo-hex-4-enopyranuronosyl)-alpha-L-rhamnopyranose + alpha-D-galacturonate-[rhamnogalacturonan I oligosaccharide]
   enzyme: rhamnogalacturonan exolyase (EC 4.2.2.24) [Bacillus subtilis subsp. subtilis str. 168 yesX]
   note: natural substrates, generic, polymer
   ids: MetaCyc RXN-12268
3. 2-O-(4-deoxy-beta-L-threo-hex-4-enopyranuronosyl)-alpha-L-rhamnopyranose + H2O = 4-deoxy-L-threo-hex-4-enopyranuronate + L-rhamnopyranose
   enzyme: unsaturated rhamnogalacturonyl hydrolase (EC 3.2.1.172) [Bacillus subtilis subsp. subtilis str. 168 yesR, yteR]
   note: natural substrates
   ids: MetaCyc RXN-12174
Gene names in square brackets are Swiss-Prot proteins with that EC number.